TNNC2: pathway-derived functional interactions
Reactome functional interaction network. Organism: Homo sapiens.

- TNNC2 is acted on by [catalysis, same complex, shared input] MYH3, MYH6, MYH8, MYL1, MYL2, MYL3, MYL4.
- TNNC2 is acted on by [expression control] NFIC.
- TNNC2 is functionally linked, without direction, to [same complex] ACTN2, ACTN3, DES, DMD, MYBPC1, MYBPC2, MYBPC3, NEB, TCAP, TMOD1, TNNI1, TNNI2, TNNI3, TNNT1, TNNT2, TNNT3, TPM1, TPM2, TPM3, TPM4, TTN, VIM.